Geranyl diphosphate biosynthesis in African swine fever virus (isolate Warthog/Namibia/Wart80/1980) (ASFV)

Class: Isoprenoid biosynthesis

Sub-pathway: geranyl diphosphate from dimethylallyl diphosphate and isopentenyl diphosphate
Step 1 of 1: Trans-prenyltransferase, gene War-084, UniProt P0C9E1, EC 2.5.1.-, 2.5.1.1, 2.5.1.29, 2.5.1.10
  isopentenyl diphosphate + dimethylallyl diphosphate = (2E)-geranyl diphosphate + diphosphate [RHEA:22408]
  isopentenyl diphosphate + (2E)-geranyl diphosphate = (2E,6E)-farnesyl diphosphate + diphosphate [RHEA:19361]
  isopentenyl diphosphate + (2E,6E)-farnesyl diphosphate = (2E,6E,10E)-geranylgeranyl diphosphate + diphosphate [RHEA:17653]
  isopentenyl diphosphate + (2E,6E,10E)-geranylgeranyl diphosphate = (2E,6E,10E,14E)-geranylfarnesyl diphosphate + diphosphate [RHEA:25694]
  Cofactors: Mg(2+)
  Location: Host endoplasmic reticulum. Host membrane; Single-pass membrane protein
  Function: Trans-prenyltransferase that catalyzes the sequential condensation of isopentenyl diphosphate (IPP) with different allylic diphosphates, such as dimethylallyl diphosphate (DMAPP), geranyl diphosphate (GPP), farnesyl diphosphate (FPP) and geranylgeranyl diphosphate (GGPP), farnesyl diphosphate being the best allylic substrate.
